SynGO synapse annotation of Nrn1
GO-CAM causal activity model. Organism: Rattus norvegicus.
Rationale: Figure 2. Immunostaining and confocal imaging of hippocampal rat neurons show Neuritin (NRN1/CPG2) is localized to the postsynapse of glutamatergic neurons. Figure 3. High-magnification images show that within the dendritic spines, Neuritin is localized just beside the PSD. Similar observations were made in subsequent immunoEM experiments (Fig. 4c-e). Figure 4. cultured hippocampal rat neurons infected with a lentivirus expressing a clathrin light chain A1-GFP fusion protein (green) and stained for CPG2 (red) and PSD-95 (blue) showed co-localization of Neuritin (CPG2) and Clathrin light chain A1 (CLTA) in the postsynapse. Similar observations were made in subsequent immunoEM experiments (Fig. 3b-c).. Experimental description: "Electron Microscopic Immunocytochemistry Cultures fixed with 4% paraformaldehyde and 0.1% glutaraldehyde or vibratome sections of perfusion-fixed rat hippocampi were immunostained for CPG2" "Accession Numbers The GenBank accession number for the cpg2b sequence reported in this paper is AY597251." which is named "Rattus norvegicus candidate plasticity protein 2b (cPG2B) mRNA, complete cds" "Mouse monoclonal anti-CPG2 antibody 200A6.1 (IgG1) was generated against the peptide RKLESTLTGLEQSRERQERR (ResGen)."
Gene products: Nrn1

Annotated activities:
1. activity of Nrn1 [cell-based assay, confocal microscopy, electron microscopy, immunodetection assay, over expression analysis: PMID 15541315]
   occurs in: postsynaptic endocytic zone [PMID 15541315]